Ethanol (part 6 of 16)
Mus musculus, Comparative Toxicogenomics Database, MeSH D000431

- Ethanol affects the expression of and affects the splicing of DTX3 mRNA (PMID 30319688)
- Ethanol affects the expression of and affects the splicing of DUSP6 mRNA (PMID 30319688)
- Ethanol affects the expression of and affects the splicing of DYNC1H1 mRNA (PMID 30319688)
- Ethanol affects the expression of and affects the splicing of DYNC1LI1 mRNA (PMID 30319688)
- Ethanol affects the expression of and affects the splicing of DYNLL1 mRNA (PMID 30319688)
- Ethanol affects the expression of and affects the splicing of DYNLL2 mRNA (PMID 30319688)
- Ethanol affects the expression of and affects the splicing of DZANK1 mRNA (PMID 30319688)
- [Carbon Tetrachloride co-treated with Ethanol] results in decreased expression of ECM1 mRNA (PMID 30517762)
- [Carbon Tetrachloride co-treated with Ethanol] results in increased expression of EDA2R mRNA (PMID 30517762)
- Ethanol affects the expression of and affects the splicing of EEF1A1 mRNA (PMID 30319688)
- Ethanol affects the expression of and affects the splicing of EEF1G mRNA (PMID 30319688)
- EFHD2 gene mutant form affects the susceptibility to Ethanol (PMID 28397836)
- [EFHD2 gene mutant form affects the susceptibility to Ethanol] which results in increased secretion of Dopamine (PMID 28397836)
- EGF protein inhibits the reaction [Ethanol results in decreased expression of PPARA protein] (PMID 32237978)
- Naltrexone promotes the reaction [Ethanol results in increased expression of EGR1 mRNA] (PMID 18427989)
- withaferin A promotes the reaction [Ethanol results in decreased expression of EHHADH mRNA] (PMID 34995708)
- Ethanol promotes the reaction [EHMT2 protein binds to RAC1 promoter] (PMID 30143782)
- Rimonabant inhibits the reaction [Ethanol promotes the reaction [EHMT2 protein binds to RAC1 promoter]] (PMID 30143782)
- Roscovitine inhibits the reaction [Ethanol promotes the reaction [EHMT2 protein binds to RAC1 promoter]] (PMID 30143782)
- Ethanol affects the expression of and affects the splicing of EIF1AX mRNA (PMID 30319688)
- Ethanol affects the expression of and affects the splicing of EIF3B mRNA (PMID 30319688)
- Ethanol affects the expression of and affects the splicing of EIF4A2 mRNA (PMID 30319688)
- Cyanamide inhibits the reaction [Ethanol results in decreased phosphorylation of EIF4EBP1 protein] (PMID 18317950)
- Ethanol affects the expression of and affects the splicing of EIF4G2 mRNA (PMID 30319688)
- Ethanol affects the expression of and affects the splicing of EIF5 mRNA (PMID 30319688)
- Ethanol affects the expression of and affects the splicing of EIF5A mRNA (PMID 30319688)
- Ethanol affects the expression of and affects the splicing of EIF5B mRNA (PMID 30319688)
- [Carbon Tetrachloride co-treated with Ethanol] results in increased expression of ELF3 mRNA (PMID 30517762)
- [Carbon Tetrachloride co-treated with Ethanol] results in decreased expression of ELF5 mRNA (PMID 30517762)
- Ethanol affects the expression of and affects the splicing of ELMO1 mRNA (PMID 30319688)
- Ethanol affects the expression of and affects the splicing of ELMO2 mRNA (PMID 30319688)
- Ethanol affects the expression of and affects the splicing of ELOB mRNA (PMID 30319688)
- Ethanol affects the expression of and affects the splicing of ELOVL5 mRNA (PMID 30319688)
- Ethanol affects the expression of and affects the splicing of ELP2 mRNA (PMID 30319688)
- Ethanol affects the expression of and affects the splicing of EMC10 mRNA (PMID 30319688)
- [Carbon Tetrachloride co-treated with Ethanol] results in increased expression of EMILIN1 mRNA (PMID 30517762)
- Ethanol affects the expression of and affects the splicing of EML1 mRNA (PMID 30319688)
- [Carbon Tetrachloride co-treated with Ethanol] results in increased expression of ENO1 mRNA (PMID 30517762)
- Ethanol affects the expression of and affects the splicing of ENSA mRNA (PMID 30319688)
- [Carbon Tetrachloride co-treated with Ethanol] results in increased expression of ENTPD1 mRNA (PMID 30517762)
- Chlormethiazole inhibits the reaction [Ethanol results in decreased expression of EP300 protein] (PMID 24892905)
- Ethanol affects the expression of and affects the splicing of EPB41L2 mRNA (PMID 30319688)
- Ethanol affects the expression of and affects the splicing of EPHA10 mRNA (PMID 30319688)
- [Carbon Tetrachloride co-treated with Ethanol] results in increased expression of EPHX1 mRNA (PMID 30517762)
- [Bicuculline co-treated with Ethanol] results in increased phosphorylation of ERN1 protein (PMID 29044621)
- gamma-Aminobutyric Acid inhibits the reaction [Ethanol results in increased phosphorylation of ERN1 protein] (PMID 29044621)
- Muscimol inhibits the reaction [Ethanol results in increased phosphorylation of ERN1 protein] (PMID 29044621)
- GSK5182 inhibits the reaction [Ethanol results in increased expression of ESRRG mRNA] (PMID 31912162)
- GSK5182 inhibits the reaction [Ethanol results in increased expression of ESRRG protein] (PMID 31912162)
- Ethanol affects the expression of and affects the splicing of ETV5 mRNA (PMID 30319688)
- Ethanol affects the expression of and affects the splicing of EXT1 mRNA (PMID 30319688)
- [Carbon Tetrachloride co-treated with Ethanol] results in decreased expression of F11 mRNA (PMID 30517762)
- [Carbon Tetrachloride co-treated with Ethanol] results in increased expression of F13A1 mRNA (PMID 30517762)
- [Carbon Tetrachloride co-treated with Ethanol] results in increased expression of F2RL1 mRNA (PMID 30517762)
- [Carbon Tetrachloride co-treated with Ethanol] results in decreased expression of F3 mRNA (PMID 30517762)
- Ethanol affects the expression of and affects the splicing of FAAH mRNA (PMID 30319688)
- [Zinc deficiency co-treated with Ethanol] affects the expression of FABP1 mRNA (PMID 24155903)
- Rosiglitazone inhibits the reaction [Ethanol results in decreased expression of FABP4 mRNA] (PMID 22173916)
- Ethanol promotes the reaction [RIPK3 protein binds to FADD protein] (PMID 24946281)
- Ethanol affects the expression of and affects the splicing of FADS2 mRNA (PMID 30319688)
- Ethanol affects the expression of and affects the splicing of FAM168A mRNA (PMID 30319688)
- Ethanol affects the expression of and affects the splicing of FAM65A mRNA (PMID 30319688)
- [Carbon Tetrachloride co-treated with Ethanol] results in increased expression of FANCA mRNA (PMID 30517762)
- NLRC5 promotes the reaction [Ethanol results in increased expression of FAS mRNA] (PMID 36708882)
- NLRC5 promotes the reaction [Ethanol results in increased expression of FAS protein] (PMID 36708882)
- [Zinc deficiency co-treated with Ethanol] results in decreased expression of FAS mRNA (PMID 24155903)
- [Zinc deficiency co-treated with Ethanol] results in increased expression of FAS protein (PMID 24155903)
- 5,7-dihydroxy-6-methoxy-2-phenylchromen-4-one inhibits the reaction [Ethanol results in increased expression of FASN protein] (PMID 29476730)
- acanthoic acid inhibits the reaction [Ethanol results in increased expression of FASN mRNA] (PMID 28964808)
- acanthoic acid inhibits the reaction [Ethanol results in increased expression of FASN protein] (PMID 28964808)
- Cannabidiol inhibits the reaction [Ethanol results in increased expression of FASN mRNA] (PMID 28935932)
- Cannabidiol inhibits the reaction [Ethanol results in increased expression of FASN protein] (PMID 28935932)
- Chlormethiazole inhibits the reaction [Ethanol results in decreased expression of FASN protein] (PMID 24892905)
- diallyl disulfide inhibits the reaction [Ethanol results in decreased expression of FASN protein] (PMID 35526736)
- Ethanol affects the expression of and affects the splicing of FASN mRNA (PMID 30319688)
- [Ethanol co-treated with Diethylhexyl Phthalate] results in increased expression of FASN mRNA (PMID 32325186)
- Ethanol inhibits the reaction [Fish Oils results in decreased expression of FASN mRNA] (PMID 18620774)
- Ethanol inhibits the reaction [pirinixic acid results in decreased expression of FASN mRNA] (PMID 18620774)
- gadolinium chloride promotes the reaction [Ethanol results in decreased expression of FASN protein] (PMID 28882574)
- HIF1A protein inhibits the reaction [5,7-dihydroxy-6-methoxy-2-phenylchromen-4-one inhibits the reaction [Ethanol results in increased expression of FASN protein]] (PMID 29476730)
- PER1 gene mutant form inhibits the reaction [Ethanol results in increased expression of FASN mRNA] (PMID 24144995)
- Resveratrol inhibits the reaction [Ethanol results in increased expression of FASN mRNA] (PMID 18755807)
- Rosiglitazone inhibits the reaction [Ethanol results in decreased expression of FASN mRNA] (PMID 22173916)
- withaferin A inhibits the reaction [Ethanol results in increased expression of FASN mRNA] (PMID 34995708)
- [Carbon Tetrachloride co-treated with Ethanol] results in increased expression of FBLN5 mRNA (PMID 30517762)
- [Carbon Tetrachloride co-treated with Ethanol] results in increased expression of FBN1 mRNA (PMID 30517762)
- [Carbon Tetrachloride co-treated with Ethanol] results in increased expression of FCGR4 mRNA (PMID 30517762)
- Ethanol affects the expression of and affects the splicing of FGF11 mRNA (PMID 30319688)
- [Carbon Tetrachloride co-treated with Ethanol] results in increased expression of FGF21 mRNA (PMID 30517762)
- Ethanol inhibits the reaction [NFE2L2 gene mutant form results in decreased expression of FGF21 protein] (PMID 28131861)
- FGF21 gene mutant form results in increased susceptibility to Ethanol (PMID 28131861)
- GSK5182 inhibits the reaction [Ethanol results in increased expression of FGF21 mRNA] (PMID 27455076)
- PPARA protein affects the reaction [Ethanol results in increased expression of FGF21 protein] (PMID 28131861)
- [Carbon Tetrachloride co-treated with Ethanol] results in increased expression of FHL2 mRNA (PMID 30517762)
- Ethanol affects the expression of and affects the splicing of FKBP1A mRNA (PMID 30319688)
- [Carbon Tetrachloride co-treated with Ethanol] results in increased expression of FLNA mRNA (PMID 30517762)
- NFE2L2 affects the reaction [tetramethylpyrazine inhibits the reaction [Ethanol results in increased expression of FN1 protein]] (PMID 27837167)
- tetramethylpyrazine inhibits the reaction [Ethanol results in increased expression of FN1 protein] (PMID 27837167)
- Ethanol affects the expression of and affects the splicing of FOXG1 mRNA (PMID 30319688)
- Ethanol affects the expression of and affects the splicing of FOXJ3 mRNA (PMID 30319688)
- Ethanol results in increased phosphorylation of and affects the localization of FOXO1 protein (PMID 32492475)
- FOXO1 protein inhibits the reaction [Ethanol results in increased expression of TXNIP protein] (PMID 32492475)
- PPP2CA protein inhibits the reaction [Ethanol results in increased phosphorylation of FOXO1 protein] (PMID 32492475)
- [Resveratrol co-treated with Ethanol] results in increased expression of FOXO1 mRNA (PMID 18755807)
- Rosiglitazone inhibits the reaction [Ethanol results in increased acetylation of FOXO1 protein] (PMID 20007851)
- Ethanol affects the expression of and affects the splicing of FOXO3 mRNA (PMID 30319688)
- Ethanol promotes the reaction [FOXO3 protein binds to MAP1LC3B promoter] (PMID 25460735)
- Ethanol results in decreased phosphorylation of and results in increased acetylation of FOXO3 protein (PMID 24095927)
- Ethanol results in increased expression of and results in decreased phosphorylation of FOXO3 protein (PMID 25460735)
- FOXO3 gene mutant form inhibits the reaction [Ethanol results in increased expression of MAP1LC3B mRNA] (PMID 24095927)
- FOXO3 gene mutant form inhibits the reaction [Ethanol results in increased expression of ULK1 mRNA] (PMID 24095927)
- FOXO3 protein affects the reaction [Ethanol results in increased expression of MAP1LC3B mRNA] (PMID 24095927)
- NR1H4 gene mutant form inhibits the reaction [Ethanol affects the localization of FOXO3 protein] (PMID 25460735)
- NR1H4 gene mutant form inhibits the reaction [Ethanol promotes the reaction [FOXO3 protein binds to MAP1LC3B promoter]] (PMID 25460735)
- NR1H4 gene mutant form inhibits the reaction [Ethanol results in increased expression of and results in decreased phosphorylation of FOXO3 protein] (PMID 25460735)
- NR1H4 gene mutant form inhibits the reaction [Ethanol results in increased expression of FOXO3 mRNA] (PMID 25460735)
- Resveratrol inhibits the reaction [Ethanol results in increased acetylation of FOXO3 protein] (PMID 24095927)
- [Carbon Tetrachloride co-treated with Ethanol] results in increased expression of FSTL3 mRNA (PMID 30517762)
- ferrostatin-1 inhibits the reaction [Ethanol results in decreased expression of FTH1 protein] (PMID 34864093)
- ferrostatin-1 inhibits the reaction [Ethanol results in decreased expression of FTL1 protein] (PMID 34864093)
- [Iron co-treated with Ethanol] results in increased expression of FTL1 mRNA (PMID 24569067)
- Quercetin inhibits the reaction [Ethanol results in increased expression of FTL1 mRNA] (PMID 24569067)
- Quercetin inhibits the reaction [[Iron co-treated with Ethanol] results in increased expression of FTL1 mRNA] (PMID 24569067)
- Ethanol affects the expression of and affects the splicing of FUNDC1 mRNA (PMID 30319688)
- Ethanol affects the expression of and affects the splicing of FUS mRNA (PMID 30319688)
- [Carbon Tetrachloride co-treated with Ethanol] results in increased expression of FUT7 mRNA (PMID 30517762)
- Ethanol affects the expression of and affects the splicing of FYN mRNA (PMID 30319688)
- Ethanol affects the expression of and affects the splicing of G3BP1 mRNA (PMID 30319688)
- 5-aminoisoquinolinone inhibits the reaction [Ethanol results in increased expression of G6PC1 mRNA] (PMID 27984176)
- N-(oxo-5,6-dihydrophenanthridin-2-yl)-N,N-dimethylacetamide hydrochloride inhibits the reaction [Ethanol results in increased expression of G6PC1 mRNA] (PMID 27984176)
- PARP1 protein affects the reaction [Ethanol results in increased expression of G6PC1 mRNA] (PMID 27984176)
- [lard co-treated with Ethanol co-treated with High Fructose Corn Syrup] results in increased activity of G6PC3 protein (PMID 37023972)
- m-trifluoromethyl-diphenyl diselenide inhibits the reaction [[lard co-treated with Ethanol co-treated with High Fructose Corn Syrup] results in increased activity of G6PC3 protein] (PMID 37023972)
- Ethanol affects the expression of and affects the splicing of GAA mRNA (PMID 30319688)
- Ethanol affects the expression of and affects the splicing of GABBR1 mRNA (PMID 30319688)
- Ethanol affects the expression of and affects the splicing of GABRA1 mRNA (PMID 30319688)
- Ethanol promotes the reaction [gamma-Aminobutyric Acid results in increased activity of [GABRA1 protein binds to GABRB1 protein binds to GABRG2 protein]] (PMID 1712603)
- GABRA1 protein affects the susceptibility to Ethanol (PMID 12490572)
- GABRB2 protein affects the susceptibility to Ethanol (PMID 12490572)
- Ethanol affects the expression of and affects the splicing of GABRB3 mRNA (PMID 30319688)
- Ethanol affects the expression of and affects the splicing of GABRG2 mRNA (PMID 30319688)
- Ethanol affects the expression of and affects the splicing of GAD1 mRNA (PMID 30319688)
- Ethanol affects the expression of and affects the splicing of GANAB mRNA (PMID 30319688)
- Ethanol affects the expression of and affects the splicing of GAP43 mRNA (PMID 30319688)
- Ethanol results in decreased expression of and results in decreased activity of GAPDH protein (PMID 28962519)
- tetrakis(N-methyl-4-pyridiniumyl)porphine manganese(III) complex inhibits the reaction [Ethanol results in decreased activity of GAPDH protein] (PMID 28962519)
- tetrakis(N-methyl-4-pyridiniumyl)porphine manganese(III) complex inhibits the reaction [Ethanol results in decreased expression of GAPDH mRNA] (PMID 28962519)
- Ethanol affects the expression of and affects the splicing of GAPVD1 mRNA (PMID 30319688)
- Ethanol affects the expression of and affects the splicing of GAS7 mRNA (PMID 30319688)
- 5-aminoisoquinolinone inhibits the reaction [Ethanol results in increased expression of GCK mRNA] (PMID 27984176)
- N-(oxo-5,6-dihydrophenanthridin-2-yl)-N,N-dimethylacetamide hydrochloride inhibits the reaction [Ethanol results in increased expression of GCK mRNA] (PMID 27984176)
- PARP1 protein affects the reaction [Ethanol results in increased expression of GCK mRNA] (PMID 27984176)
- allyl sulfide inhibits the reaction [[ethylene dichloride co-treated with Ethanol] results in increased expression of GCLC protein] (PMID 37150348)
- Drugs, Chinese Herbal inhibits the reaction [Ethanol results in decreased expression of GCLC mRNA] (PMID 27983966)
- [ethylene dichloride co-treated with Ethanol] results in increased expression of GCLC mRNA (PMID 30664321, 37150348)
- [ethylene dichloride co-treated with Ethanol] results in increased expression of GCLC protein (PMID 30664321, 37150348)
- Silymarin inhibits the reaction [Ethanol results in decreased expression of GCLC mRNA] (PMID 39862944)
- Silymarin inhibits the reaction [Ethanol results in decreased expression of GCLC protein] (PMID 39862944)
- timosaponin B-II inhibits the reaction [Ethanol results in decreased expression of GCLC mRNA] (PMID 39862944)
- timosaponin B-II inhibits the reaction [Ethanol results in decreased expression of GCLC protein] (PMID 39862944)
- withaferin A inhibits the reaction [Ethanol results in increased expression of GCLC mRNA] (PMID 34995708)
- Ethanol affects the expression of and affects the splicing of GDA mRNA (PMID 30319688)
- Ethanol affects the expression of and affects the splicing of GDPD1 mRNA (PMID 30319688)
- Ethanol promotes the reaction [Dietary Fats results in increased expression of GFAP mRNA] (PMID 35863473)
- TLR4 gene mutant form inhibits the reaction [Ethanol results in increased expression of GFAP protein] (PMID 23500890)
- Ethanol affects the expression of and affects the splicing of GFRA1 mRNA (PMID 30319688)
- Ethanol affects the expression of and affects the splicing of GGA1 mRNA (PMID 30319688)
- [Ethanol co-treated with Dietary Fats] results in increased expression of GGT1 protein (PMID 35863473)
- [lard co-treated with Ethanol co-treated with High Fructose Corn Syrup] results in increased expression of GHSR protein (PMID 37023972)
- m-trifluoromethyl-diphenyl diselenide inhibits the reaction [[lard co-treated with Ethanol co-treated with High Fructose Corn Syrup] results in increased expression of GHSR protein] (PMID 37023972)
- Ethanol affects the expression of and affects the splicing of GIGYF2 mRNA (PMID 30319688)
- [Carbon Tetrachloride co-treated with Ethanol] results in increased expression of GLIPR2 mRNA (PMID 30517762)
- Ethanol affects the expression of and affects the splicing of GLRB mRNA (PMID 30319688)
- Ethanol affects the expression of and affects the splicing of GMFB mRNA (PMID 30319688)
- Ethanol affects the expression of and affects the splicing of GNG12 mRNA (PMID 30319688)
- [Carbon Tetrachloride co-treated with Ethanol] results in increased expression of GOLM1 mRNA (PMID 30517762)
- 3-methyladenine inhibits the reaction [Ethanol results in increased secretion of GOT1 protein] (PMID 37898230)
- [Ethanol co-treated with Dietary Fats] results in increased expression of GOT1 protein (PMID 35863473)
- NLRC5 promotes the reaction [Ethanol results in increased expression of GOT1 protein] (PMID 36708882)
- torularhodin inhibits the reaction [Ethanol results in increased activity of GOT1 protein] (PMID 31374322)
- Ethanol affects the expression of and affects the splicing of GOT2 mRNA (PMID 30319688)
- Resveratrol inhibits the reaction [Ethanol results in increased expression of GPAM mRNA] (PMID 18755807)
- tectoridin inhibits the reaction [Ethanol results in increased expression of GPAM mRNA] (PMID 20637825)
- [Zinc deficiency co-treated with Ethanol] results in decreased expression of GPAM mRNA (PMID 24155903)
- [Carbon Tetrachloride co-treated with Ethanol] results in decreased expression of GPAT4 mRNA (PMID 30517762)
- Ethanol affects the expression of and affects the splicing of GPCPD1 mRNA (PMID 30319688)
- Ethanol affects the expression of and affects the splicing of GPHN mRNA (PMID 30319688)
- Ethanol affects the expression of and affects the splicing of GPLD1 mRNA (PMID 30319688)
- [Carbon Tetrachloride co-treated with Ethanol] results in increased expression of GPR35 mRNA (PMID 30517762)
- [Carbon Tetrachloride co-treated with Ethanol] results in increased expression of GPR65 mRNA (PMID 30517762)
- 3-methyladenine inhibits the reaction [Ethanol results in increased secretion of GPT protein] (PMID 37898230)
- 5,7-dihydroxy-6-methoxy-2-phenylchromen-4-one inhibits the reaction [Ethanol results in increased activity of GPT protein] (PMID 29476730)
- 5-aminoisoquinolinone inhibits the reaction [Ethanol results in increased expression of GPT protein] (PMID 27984176)
- Acetylcysteine inhibits the reaction [[Ethanol co-treated with Lipopolysaccharides] results in increased expression of GPT protein] (PMID 37860953)
- BAY 60-6583 inhibits the reaction [Ethanol results in increased activity of GPT protein] (PMID 35143882)
- Berberine inhibits the reaction [Ethanol results in increased activity of GPT protein] (PMID 25455889)
- Bicuculline promotes the reaction [Ethanol results in increased activity of GPT protein] (PMID 29044621)
- [Dietary Fats co-treated with Cholesterol, Dietary co-treated with Dietary Sucrose co-treated with Fructose co-treated with Ethanol] results in increased expression of GPT protein (PMID 37271273)
- dihydromyricetin inhibits the reaction [Ethanol results in increased activity of GPT protein] (PMID 28419832)
- [Ethanol co-treated with Carbon Tetrachloride co-treated with 4-O-methylhonokiol] results in increased expression of GPT protein (PMID 28689299)
- [Ethanol co-treated with Dietary Fats co-treated with 5-aminoisoquinolinone] results in decreased expression of GPT protein (PMID 27984176)
- [Ethanol co-treated with Dietary Fats co-treated with N-(oxo-5,6-dihydrophenanthridin-2-yl)-N,N-dimethylacetamide hydrochloride] results in decreased expression of GPT protein (PMID 27984176)
- [Ethanol co-treated with Dietary Fats co-treated with olaparib] results in decreased expression of GPT protein (PMID 27984176)
- [Ethanol co-treated with Dietary Fats] results in increased expression of GPT protein (PMID 35863473)
- [Ethanol co-treated with Lipopolysaccharides co-treated with Silymarin] results in increased expression of GPT protein (PMID 37860953)
- [Ethanol co-treated with Lipopolysaccharides] results in increased expression of GPT protein (PMID 37860953)
- Ethanol promotes the reaction [ethylene dichloride results in increased activity of GPT protein] (PMID 37150348)
- Ethanol promotes the reaction [Mirtazapine results in increased expression of GPT protein] (PMID 35066094)
- [Fructose co-treated with Ethanol] results in increased expression of GPT protein (PMID 26858005)
- gamma-Aminobutyric Acid inhibits the reaction [Ethanol results in increased activity of GPT protein] (PMID 29044621)
- HIF1A protein inhibits the reaction [5,7-dihydroxy-6-methoxy-2-phenylchromen-4-one inhibits the reaction [Ethanol results in increased activity of GPT protein]] (PMID 29476730)
- Hydralazine inhibits the reaction [Ethanol results in increased expression of GPT protein] (PMID 28119953)
- kaempferol inhibits the reaction [Ethanol results in increased activity of GPT protein] (PMID 31785310)
- LRP6 protein affects the reaction [Ethanol results in increased activity of GPT protein] (PMID 30976847)
- Muscimol inhibits the reaction [Ethanol results in increased activity of GPT protein] (PMID 29044621)
- NFE2L2 protein affects the reaction [Ethanol results in increased activity of GPT protein] (PMID 30248482)
- NLRC5 promotes the reaction [Ethanol results in increased expression of GPT protein] (PMID 36708882)
- N-(oxo-5,6-dihydrophenanthridin-2-yl)-N,N-dimethylacetamide hydrochloride inhibits the reaction [Ethanol results in increased expression of GPT protein] (PMID 27984176)
- PARP1 protein affects the reaction [Ethanol results in increased expression of GPT protein] (PMID 27984176)
- perfluorooctane sulfonic acid promotes the reaction [Ethanol results in increased secretion of GPT protein] (PMID 40347464)
- Plant Extracts inhibits the reaction [Ethanol results in increased activity of GPT protein] (PMID 28797650)
- RIPK3 protein affects the reaction [Ethanol results in increased expression of GPT protein] (PMID 26769846)
- Silymarin inhibits the reaction [Ethanol results in increased activity of GPT protein] (PMID 28797650)
- Silymarin inhibits the reaction [Ethanol results in increased expression of GPT protein] (PMID 39862944)
- timosaponin B-II inhibits the reaction [Ethanol results in increased expression of GPT protein] (PMID 39862944)
- torularhodin inhibits the reaction [Ethanol results in increased activity of GPT protein] (PMID 31374322)
- withaferin A inhibits the reaction [Ethanol results in increased expression of GPT protein] (PMID 34995708)
- Zanamivir inhibits the reaction [Ethanol results in increased activity of GPT protein] (PMID 39988212)
- Capsaicin inhibits the reaction [Ethanol results in decreased expression of GPX1 mRNA] (PMID 18926900)
- Plant Extracts inhibits the reaction [Ethanol results in decreased expression of GPX1 mRNA] (PMID 18992320)
- Zinc Sulfate inhibits the reaction [Ethanol results in decreased expression of GPX1 protein] (PMID 15920153)
- Capsaicin inhibits the reaction [Ethanol results in decreased expression of GPX4 mRNA] (PMID 18926900)
- ferrostatin-1 inhibits the reaction [Ethanol results in decreased expression of GPX4 mRNA] (PMID 34864093)
- ferrostatin-1 inhibits the reaction [Ethanol results in decreased expression of GPX4 protein] (PMID 34864093)
- Plant Extracts inhibits the reaction [Ethanol results in decreased expression of GPX4 mRNA] (PMID 18992320)
- Ethanol affects the expression of and affects the splicing of GRIA1 mRNA (PMID 30319688)
- Ethanol affects the expression of and affects the splicing of GRIA3 mRNA (PMID 30319688)
- Ethanol affects the expression of and affects the splicing of GRIN1 mRNA (PMID 30319688)
- [Ethanol co-treated with High Fructose Corn Syrup co-treated with lard] results in increased expression of GRIN2A protein (PMID 37054933)
- m-trifluoromethyl-diphenyl diselenide inhibits the reaction [[Ethanol co-treated with High Fructose Corn Syrup co-treated with lard] results in increased expression of GRIN2A protein] (PMID 37054933)
- [Ethanol co-treated with High Fructose Corn Syrup co-treated with lard] results in increased expression of GRIN2B protein (PMID 37054933)
- m-trifluoromethyl-diphenyl diselenide inhibits the reaction [[Ethanol co-treated with High Fructose Corn Syrup co-treated with lard] results in increased expression of GRIN2B protein] (PMID 37054933)
- Ethanol affects the expression of and affects the splicing of GRK2 mRNA (PMID 30319688)
- Ethanol affects the expression of and affects the splicing of GRM4 mRNA (PMID 30319688)
- Chlormethiazole inhibits the reaction [Ethanol results in decreased phosphorylation of GSK3B protein] (PMID 24892905)
- NR1H4 gene mutant form inhibits the reaction [Ethanol results in decreased phosphorylation of GSK3B protein] (PMID 25460735)
- tetrakis(N-methyl-4-pyridiniumyl)porphine manganese(III) complex inhibits the reaction [Ethanol results in increased phosphorylation of GSK3B protein] (PMID 28962519)
- dioscin inhibits the reaction [Ethanol results in decreased expression of GSR protein] (PMID 24146112)
- [Ethanol co-treated with Zinc Sulfate] results in increased expression of GSR protein (PMID 15920153)
- Ethanol promotes the reaction [ethylene dichloride results in increased expression of GSR protein] (PMID 30664321)
- [ethylene dichloride co-treated with Ethanol] results in increased expression of GSR mRNA (PMID 30664321)
- Resveratrol inhibits the reaction [Ethanol results in decreased activity of GSR protein] (PMID 21086752)
- Vitamin E inhibits the reaction [Ethanol results in decreased activity of GSR protein] (PMID 21086752)
- [Carbon Tetrachloride co-treated with Ethanol] results in increased expression of GSS mRNA (PMID 30517762)
- [Carbon Tetrachloride co-treated with Ethanol] results in increased expression of GSTA1 mRNA (PMID 30517762)
- [Carbon Tetrachloride co-treated with Ethanol] results in increased expression of GSTA4 mRNA (PMID 30517762)
- Ethanol affects the expression of and affects the splicing of GSTM5 mRNA (PMID 30319688)
- Ethanol affects the expression of and affects the splicing of GTF3C1 mRNA (PMID 30319688)
- Ethanol inhibits the reaction [IL2 protein results in increased expression of GZMA mRNA] (PMID 12700414)
- Ethanol inhibits the reaction [IL2 protein results in increased expression of GZMB mRNA] (PMID 12700414)
- [Dietary Fats co-treated with Cholesterol, Dietary co-treated with Dietary Sucrose co-treated with Fructose co-treated with Ethanol] results in increased expression of H2AX mRNA (PMID 37271273)
- NFATC4 protein affects the reaction [Ethanol results in increased expression of H2AX mRNA] (PMID 34192554)
- NFATC4 protein affects the reaction [Ethanol results in increased expression of H2AX protein] (PMID 34192554)
- PPARA protein affects the reaction [NFATC4 protein affects the reaction [Ethanol results in increased expression of H2AX protein]] (PMID 34192554)
